Organism: Escherichia coli K-12

Transport
NADH [Cytosol] + 4 Hydrogen Ion [Cytosol] + 2 Hydrogen Ion [Cytosol] + menaquinone-8 [Inner Membrane] => NAD [Cytosol] + Hydrogen Ion [Cytosol] + Menaquinol 8 [Inner Membrane] + Electron [Cytosol] + 4 Hydrogen Ion [Cytosol]; enzyme in Inner Membrane
"a menaquinone" [Inner Membrane] + 4 Hydrogen Ion [Cytosol] + NADH [Cytosol] + 2 Hydrogen Ion [Cytosol] => "a menaquinol" [Inner Membrane] + 4 Hydrogen Ion [Periplasmic Space] + NAD [Cytosol] + Hydrogen Ion [Cytoplasm]; enzyme in Inner Membrane
4 Hydrogen Ion [Cytosol] + NADH [Cytosol] + 2 Hydrogen Ion [Cytosol] + "a menaquinone" [Inner Membrane] => 4 Hydrogen Ion [Periplasmic Space] + NAD [Cytosol] + Hydrogen Ion [Cytosol] + "a menaquinol" [Inner Membrane]; enzyme in Inner Membrane

Subunits
NADH-quinone oxidoreductase subunit A (nuoA, UniProt P0AFC3), EC 1.6.99.5. Involved in oxidoreductase activity, acting on NADH or NADPH. NDH-1 shuttles electrons from NADH, via FMN and iron- sulfur (Fe-S) centers, to quinones in the respiratory chain. The immediate electron acceptor for the enzyme in this species is believed to be ubiquinone. Couples the redox reaction to proton translocation (for every two electrons transferred, four hydrogen ions are translocated across the cytoplasmic membrane), and thus conserves the redox energy in a proton gradient.
NADH-quinone oxidoreductase subunit H (nuoH, UniProt P0AFD4), EC 1.6.99.5. Involved in oxidation-reduction process. NDH-1 shuttles electrons from NADH, via FMN and iron- sulfur (Fe-S) centers, to quinones in the respiratory chain. The immediate electron acceptor for the enzyme in this species is believed to be ubiquinone. Couples the redox reaction to proton translocation (for every two electrons transferred, four hydrogen ions are translocated across the cytoplasmic membrane), and thus conserves the redox energy in a proton gradient. This subunit may bind ubiquinone.
NADH-quinone oxidoreductase subunit J (nuoJ, UniProt P0AFE0), EC 1.6.99.5. Involved in NADH dehydrogenase (ubiquinone) activity. NDH-1 shuttles electrons from NADH, via FMN and iron- sulfur (Fe-S) centers, to quinones in the respiratory chain. The immediate electron acceptor for the enzyme in this species is believed to be ubiquinone. Couples the redox reaction to proton translocation (for every two electrons transferred, four hydrogen ions are translocated across the cytoplasmic membrane), and thus conserves the redox energy in a proton gradient.
NADH-quinone oxidoreductase subunit K (nuoK, UniProt P0AFE4), EC 1.6.99.5. Involved in oxidoreductase activity, acting on NADH or NADPH. There are 2 NADH dehydrogenases in E.coli, however only this complex is able to use dNADH (reduced nicotinamide hypoxanthine dinucleotide, deamino-NADH) and dNADH-DB (dimethoxy- 5-methyl-6-decyl-1,4-benzoquinone) as substrates.
NADH-quinone oxidoreductase subunit L (nuoL, UniProt P33607), EC 1.6.99.5. Involved in NADH dehydrogenase (ubiquinone) activity. NDH-1 shuttles electrons from NADH, via FMN and iron- sulfur (Fe-S) centers, to quinones in the respiratory chain. The immediate electron acceptor for the enzyme in this species is believed to be ubiquinone. Couples the redox reaction to proton translocation (for every two electrons transferred, four hydrogen ions are translocated across the cytoplasmic membrane), and thus conserves the redox energy in a proton gradient.
NADH-quinone oxidoreductase subunit M (nuoM, UniProt P0AFE8), EC 1.6.99.5. Involved in NADH dehydrogenase (ubiquinone) activity. NDH-1 shuttles electrons from NADH, via FMN and iron- sulfur (Fe-S) centers, to quinones in the respiratory chain. The immediate electron acceptor for the enzyme in this species is believed to be ubiquinone. Couples the redox reaction to proton translocation (for every two electrons transferred, four hydrogen ions are translocated across the cytoplasmic membrane), and thus conserves the redox energy in a proton gradient.
NADH-quinone oxidoreductase subunit N (nuoN, UniProt P0AFF0), EC 1.6.99.5. Involved in NADH dehydrogenase (ubiquinone) activity. NDH-1 shuttles electrons from NADH, via FMN and iron- sulfur (Fe-S) centers, to quinones in the respiratory chain. The immediate electron acceptor for the enzyme in this species is believed to be ubiquinone. Couples the redox reaction to proton translocation (for every two electrons transferred, four hydrogen ions are translocated across the cytoplasmic membrane), and thus conserves the redox energy in a proton gradient.
NADH-quinone oxidoreductase subunit E (nuoE, UniProt P0AFD1), EC 1.6.99.5. Involved in oxidoreductase activity. NDH-1 shuttles electrons from NADH, via FMN and iron- sulfur (Fe-S) centers, to quinones in the respiratory chain. The immediate electron acceptor for the enzyme in this species is believed to be ubiquinone. Couples the redox reaction to proton translocation (for every two electrons transferred, four hydrogen ions are translocated across the cytoplasmic membrane), and thus conserves the redox energy in a proton gradient.
NADH-quinone oxidoreductase subunit F (nuoF, UniProt P31979), EC 1.6.99.5. Involved in NADH dehydrogenase (ubiquinone) activity. NDH-1 shuttles electrons from NADH, via FMN and iron- sulfur (Fe-S) centers, to quinones in the respiratory chain. The immediate electron acceptor for the enzyme in this species is believed to be ubiquinone. Couples the redox reaction to proton translocation (for every two electrons transferred, four hydrogen ions are translocated across the cytoplasmic membrane), and thus conserves the redox energy in a proton gradient.
NADH-quinone oxidoreductase subunit G (nuoG, UniProt P33602), EC 1.6.99.5. Involved in electron carrier activity. NDH-1 shuttles electrons from NADH, via FMN and iron- sulfur (Fe-S) centers, to quinones in the respiratory chain. The immediate electron acceptor for the enzyme in this species is believed to be ubiquinone. Couples the redox reaction to proton translocation (for every two electrons transferred, four hydrogen ions are translocated across the cytoplasmic membrane), and thus conserves the redox energy in a proton gradient.
NADH-quinone oxidoreductase subunit B (nuoB, UniProt P0AFC7), EC 1.6.99.5. Involved in NADH dehydrogenase (ubiquinone) activity. NDH-1 shuttles electrons from NADH, via FMN and iron- sulfur (Fe-S) centers, to quinones in the respiratory chain. The immediate electron acceptor for the enzyme in this species is ubiquinone. Couples the redox reaction to proton translocation (for every two electrons transferred, four hydrogen ions are translocated across the cytoplasmic membrane), and thus conserves the redox energy in a proton gradient.
NADH-quinone oxidoreductase subunit C/D (nuoC, UniProt P33599), EC 1.6.99.5. Involved in oxidoreductase activity, acting on NADH or NADPH. NDH-1 shuttles electrons from NADH, via FMN and iron- sulfur (Fe-S) centers, to quinones in the respiratory chain. The immediate electron acceptor for the enzyme in this species is believed to be ubiquinone. Couples the redox reaction to proton translocation (for every two electrons transferred, four hydrogen ions are translocated across the cytoplasmic membrane), and thus conserves the redox energy in a proton gradient.
NADH-quinone oxidoreductase subunit I (nuoI, UniProt P0AFD6), EC 1.6.99.5. Involved in electron carrier activity. NDH-1 shuttles electrons from NADH, via FMN and iron- sulfur (Fe-S) centers, to quinones in the respiratory chain. The immediate electron acceptor for the enzyme in this species is believed to be ubiquinone. Couples the redox reaction to proton translocation (for every two electrons transferred, four hydrogen ions are translocated across the cytoplasmic membrane), and thus conserves the redox energy in a proton gradient.

Enzyme or complex: NADH:quinone oxidoreductase I